Organism: Influenza A virus (A/Port Chalmers/1/1973(H3N2))
EC: 3.2.1.18
Specific function: Catalyzes the removal of terminal sialic acid residues from viral and cellular glycoconjugates. Cleaves off the terminal sialic acids on the glycosylated HA during virus budding to facilitate virus release. Additionally helps virus spread through the circulation by further removing sialic acids from the cell surface. These cleavages prevent self-aggregation and ensure the efficient spread of the progeny virus from cell to cell. Otherwise, infection would be limited to one round of replication. Described as a receptor-destroying enzyme because it cleaves a terminal sialic acid from the cellular receptors. May facilitate viral invasion of the upper airways by cleaving the sialic acid moieties on the mucin of the airway epithelial cells. Likely to plays a role in the budding process through its association with lipid rafts during intracellular transport. May additionally display a raft-association independent effect on budding. Plays a role in the determination of host range restriction on replication and virulence. Sialidase activity in late endosome/lysosome traffic seems to enhance virus replication.
Domains: Neur (PF00064)

## Gene Ontology
Biological process: carbohydrate metabolic process; viral budding from plasma membrane
Cellular component: host cell plasma membrane; virion membrane; integral to membrane
Molecular function: metal ion binding; exo-alpha-(2->3)-sialidase activity; exo-alpha-(2->6)-sialidase activity; exo-alpha-(2->8)-sialidase activity

## References
PMID 16192481, PMID 15567494, PMID 15744059

Protein: Neuraminidase (gene NA, UniProt Q1PUD6, HMDBP14226)